Cdca4 (MGI:MGI:1919213)
GO-CAM causal activity model. Organism: Mus musculus.

Other statements:
- Cdca4 (located in nucleus) [PMID 16546331]